Reaction: H2O2 + 3,4-Dimethoxycinnamic acid <-> 2 H2O + Oxidized donor (SABIO-RK)
MetaNetX Reaction: MNXR133091

Phanerochaete chrysosporium: lignin peroxidase (EC 1.11.1.14).
  - H2O2 + 3,4-Dimethoxycinnamic acid => H2O + Oxidized donor; rate law Michaelis-Menten; pH 3.5; kcat 15 ± 2 s^-1, concentration(H2O2) 0.0003 M, concentration(3,4-Dimethoxycinnamic acid) 0 to 0.002 M, Km(3,4-Dimethoxycinnamic acid) 0.00024 ± 9e-05 M, concentration(unknown compound) 2e-07 M